Endogenous TLR signaling

Organism: Homo sapiens
Source: NCI-Nature Pathway Interaction Database toll_endogenous_pathway

Outcomes:
- regulation of interleukin-6 production: activators (+): VCAN/TLR2/TLR1 {active}
- regulation of interleukin-6 production: activators (+): HMGB1/TLR4/MD2 (dimer)/MYD88/TIRAP {active}
- regulation of interleukin-6 production: activators (+): Macrophage
- regulation of tumor necrosis factor production: activators (+): BGN/TLR2/TLR1/MD2 (dimer)/MYD88/TIRAP {active}
- regulation of tumor necrosis factor production: activators (+): BGN/TLR4/MD2 (dimer)/MYD88/TIRAP {active}
- regulation of tumor necrosis factor production: activators (+): Macrophage
- regulation of tumor necrosis factor production: activators (+): HMGB1/TLR4/MD2 (dimer)/MYD88/TIRAP {active}
- regulation of tumor necrosis factor production: activators (+): VCAN/TLR2/TLR1 {active}
- regulation of cell adhesion: activators (+): HSP60/TLR2/TLR1
- regulation of cell adhesion: activators (+): T-Lymphocyte
- regulation of interleukin-10 production: activators (+): SAA1/TLR2/TLR1 {active}
- regulation of interleukin-10 production: activators (+): HMGB1/TLR4/MD2 (dimer)/MYD88/TIRAP {active}
- respiratory burst involved in inflammatory response: activators (+): TLR4/MD2
- respiratory burst involved in inflammatory response: activators (+): hypoxia
- regulation of interleukin-1 beta production: activators (+): HSP60/TLR4/MD2 (dimer) {active}
- regulation of interleukin-1 beta production: activators (+): Dendritic Cell
- regulation of interleukin-1 beta production: activators (+): HMGB1/TLR4/MD2 (dimer)/MYD88/TIRAP {active}
- regulation of granulocyte colony-stimulating factor production: activators (+): SAA1/TLR2/TLR1 {active}
- cytokine production involved in inflammatory response: negative regulators: SFTPA1/TLR2/TLR1 {active}
- regulation of apoptosis: activators (+): Cardiomyocyte
- regulation of apoptosis: activators (+): HSP60/TLR4/MD2 (dimer) {active}
- regulation of B cell proliferation: activators (+): HSP60/TLR4/MD2 (dimer)/MYD88/TIRAP {active}
- regulation of chemokine production: activators (+): BGN/TLR4/MD2 (dimer)/MYD88/TIRAP {active}
- regulation of chemokine production: activators (+): BGN/TLR2/TLR1/MD2 (dimer)/MYD88/TIRAP {active}
- regulation of chemokine production: activators (+): TLR3 (dimer) {active}
- regulation of cell proliferation: activators (+): HSP60/TLR4/MD2 (dimer) {active}
- regulation of T cell proliferation: activators (+): HSP60/TLR4/MD2 (dimer)/MYD88/TIRAP {active}
- regulation of cell-matrix adhesion: activators (+): RhoA/GTP {active}
- regulation of cell-matrix adhesion: activators (+): Enterocyte
- regulation of type I interferon production: activators (+): TLR3 (dimer)/TRIF {active}
- regulation of interleukin-8 production: activators (+): HMGB1/TLR4/MD2 (dimer)/MYD88/TIRAP {active}
- cell migration: activators (+): Enterocyte
- cell migration: negative regulators: RhoA/GTP {active}

Steps (the source gives no order; links and order are inferred where one step's product is used by another):

(1) Complex assembly
Equation: HMGB1 + 2 TLR4/MD2 => HMGB1/TLR4/MD2 (dimer) {active}
Compartment: integral to membrane
Where:
  TLR4/MD2 = complex of MD2 (LY96), TLR4
  HMGB1/TLR4/MD2 (dimer) {active} = complex of 2 MD2 (LY96), 2 TLR4, HMGB1
PMID: 16267105, 20547845
Next: step 5, step 2

(2) Complex assembly
Equation: MYD88/TIRAP [cytoplasm] + HMGB1/TLR4/MD2 (dimer) {active} [integral to membrane] => HMGB1/TLR4/MD2 (dimer)/MYD88/TIRAP {active} [integral to membrane]
Where:
  MYD88/TIRAP = complex of TIRAP, MYD88
  HMGB1/TLR4/MD2 (dimer)/MYD88/TIRAP {active} = complex of TIRAP, 2 MD2 (LY96), MYD88, 2 TLR4, HMGB1
PMID: 16878026
Next: step 3, regulation of interleukin-1 beta production, regulation of tumor necrosis factor production, regulation of interleukin-6 production, regulation of interleukin-10 production, regulation of interleukin-8 production

(3) Complex assembly
Equation: HMGB1/TLR4/MD2 (dimer)/MYD88/TIRAP {active} [integral to membrane] + IRAK4 + IRAK2 + IRAK (IRAK1) => HMGB1/TLR4/MD2 (dimer)/MYD88/TIRAP/IRAK/IRAK2/IRAK4 {active} [integral to membrane]
Where:
  HMGB1/TLR4/MD2 (dimer)/MYD88/TIRAP/IRAK/IRAK2/IRAK4 {active} = complex of TIRAP, 2 MD2 (LY96), IRAK4, IRAK (IRAK1), MYD88, 2 TLR4, IRAK2, HMGB1
PMID: 14660645
Next: step 4

(4)
Equation: IKK complex {form 2} => IKK complex {active, form 2}
Catalyst: HMGB1/TLR4/MD2 (dimer)/MYD88/TIRAP/IRAK/IRAK2/IRAK4 {active} [integral to membrane]
Where:
  IKK complex {form 2} = complex of IKK alpha (CHUK), IKK beta (IKBKB), NEMO (IKBKG) {O-phospho-L-serine at 85, ubiquitinylated lysine at 277, ubiquitinylated lysine at 308}
  IKK complex {active, form 2} = complex of IKK alpha (CHUK), IKK beta (IKBKB), NEMO (IKBKG) {O-phospho-L-serine at 85, ubiquitinylated lysine at 277, ubiquitinylated lysine at 308}
PMID: 14660645
Next: step 16

(5)
Equation: RhoA/GDP {inactive} + GTP => RhoA/GTP {active} + GDP
Catalyst: HMGB1/TLR4/MD2 (dimer) {active} [integral to membrane]
Where:
  RhoA/GDP {inactive} = complex of GDP, RHOA
  RhoA/GTP {active} = complex of GTP, RHOA
PMID: 20007974
Next: cell migration, regulation of cell-matrix adhesion

(6) Complex assembly
Equation: HMGB1 + TLR2 + TLR1 => HMGB1/TLR2/TLR1 {active}
Compartment: integral to membrane
Where:
  HMGB1/TLR2/TLR1 {active} = complex of HMGB1, TLR2, TLR1
PMID: 16267105, 16878026
Next: step 7

(7) Complex assembly
Equation: MYD88/TIRAP [cytoplasm] + HMGB1/TLR2/TLR1 {active} [integral to membrane] => HMGB1/TLR2/TLR1/MYD88/TIRAP {active} [integral to membrane]
Where:
  HMGB1/TLR2/TLR1/MYD88/TIRAP {active} = complex of TIRAP, MYD88, HMGB1, TLR2, TLR1
PMID: 16878026
Next: step 8

(8) Complex assembly
Equation: IRAK4 + IRAK2 + IRAK (IRAK1) + HMGB1/TLR2/TLR1/MYD88/TIRAP {active} [integral to membrane] => HMGB1/TLR2/TLR1/MYD88/TIRAP/IRAK/IRAK2/IRAK4 {active} [integral to membrane]
Where:
  HMGB1/TLR2/TLR1/MYD88/TIRAP/IRAK/IRAK2/IRAK4 {active} = complex of TIRAP, IRAK4, IRAK (IRAK1), MYD88, IRAK2, HMGB1, TLR2, TLR1
PMID: 14660645
Next: step 9

(9)
Equation: IKK complex {form 2} => IKK complex {active, form 2}
Catalyst: HMGB1/TLR2/TLR1/MYD88/TIRAP/IRAK/IRAK2/IRAK4 {active} [integral to membrane]
PMID: 14660645
Next: step 16

(10) Complex assembly
Equation: 2 TLR4/MD2 [integral to membrane] + MRP8/MRP14 [extracellular region] => MRP8/MRP14/TLR4/MD2 (dimer) {active} [integral to membrane]
Where:
  MRP8/MRP14 = complex of S100A9, S100A8
  MRP8/MRP14/TLR4/MD2 (dimer) {active} = complex of S100A9, S100A8, 2 MD2 (LY96), 2 TLR4
PMID: 17767165
Next: step 11

(11) Complex assembly
Equation: MYD88/TIRAP [cytoplasm] + MRP8/MRP14/TLR4/MD2 (dimer) {active} [integral to membrane] => MRP8/MRP14/TLR4/MD2 (dimer)/MYD88/TIRAP {active} [integral to membrane]
Where:
  MRP8/MRP14/TLR4/MD2 (dimer)/MYD88/TIRAP {active} = complex of S100A9, S100A8, TIRAP, 2 MD2 (LY96), MYD88, 2 TLR4
PMID: 17767165
Next: step 12

(12)
Equation: IRAK (IRAK1) => IRAK (IRAK1) {phosphorylated residue}
Catalyst: MRP8/MRP14/TLR4/MD2 (dimer)/MYD88/TIRAP {active} [integral to membrane]
PMID: 17767165
Next: step 13

(13)
Inputs: IRAK (IRAK1) {phosphorylated residue}
PMID: 17767165

(14) Complex assembly
Equation: TLR6 + TLR2 => TLR2/TLR6 {active}
Compartment: integral to membrane
Activators (+): the process necrotic cell death
Where:
  TLR2/TLR6 {active} = complex of TLR6, TLR2
PMID: 17707128, 11390458
Next: step 15

(15)
Equation: IKK complex {form 2} => IKK complex {active, form 2}
Catalyst: TLR2/TLR6 {active} [integral to membrane]
PMID: 17707128, 11390458
Next: step 16

(16) Complex assembly
Inputs: IKK complex {active, form 2}
PMID: 17707128, 11390458, 14660645

(17) Complex assembly
Equation: 2 TLR3 => TLR3 (dimer) {active}
Compartment: integral to membrane
Activators (+): the process mRNA binding
Where:
  TLR3 (dimer) {active} = complex of 2 TLR3
PMID: 14729660
Next: step 23, regulation of chemokine production

(18) Complex assembly
Equation: 2 TLR4/MD2 [integral to membrane] + HSP60 (HSPD1) [extracellular region] => HSP60/TLR4/MD2 (dimer) {active} [integral to membrane]
Catalyst: CD14 [integral to membrane]
Where:
  HSP60/TLR4/MD2 (dimer) {active} = complex of 2 MD2 (LY96), HSP60 (HSPD1), 2 TLR4
PMID: 16148103, 19875724, 12594256, 10623794
Next: step 19, regulation of interleukin-1 beta production, regulation of apoptosis, regulation of cell proliferation

(19) Complex assembly
Equation: MYD88/TIRAP [cytoplasm] + HSP60/TLR4/MD2 (dimer) {active} [integral to membrane] => HSP60/TLR4/MD2 (dimer)/MYD88/TIRAP {active} [integral to membrane]
Where:
  HSP60/TLR4/MD2 (dimer)/MYD88/TIRAP {active} = complex of TIRAP, 2 MD2 (LY96), HSP60 (HSPD1), MYD88, 2 TLR4
PMID: 16148103
Next: regulation of T cell proliferation, regulation of B cell proliferation

(20) Complex assembly
Equation: 2 TLR4/MD2 [integral to membrane] + BGN [extracellular matrix] => BGN/TLR4/MD2 (dimer) {active} [integral to membrane]
Catalyst: CD14 [integral to membrane]
Where:
  BGN/TLR4/MD2 (dimer) {active} = complex of BGN, 2 MD2 (LY96), 2 TLR4
PMID: 16025156
Next: step 21

(21) Complex assembly
Equation: MYD88/TIRAP [cytoplasm] + BGN/TLR4/MD2 (dimer) {active} [integral to membrane] => BGN/TLR4/MD2 (dimer)/MYD88/TIRAP {active} [integral to membrane]
Where:
  BGN/TLR4/MD2 (dimer)/MYD88/TIRAP {active} = complex of BGN, TIRAP, 2 MD2 (LY96), MYD88, 2 TLR4
PMID: 16025156
Next: regulation of chemokine production, regulation of tumor necrosis factor production

(22) Complex assembly
Equation: 2 TLR3 => TLR3 (dimer) {active}
Compartment: integral to membrane
Activators (+): the process necrotic cell death
PMID: 18838547, 17027917
Next: step 23, regulation of chemokine production

(23) Complex assembly
Equation: TLR3 (dimer) {active} [integral to membrane] + TRIF (TICAM1) => TLR3 (dimer)/TRIF {active} [integral to membrane]
Where:
  TLR3 (dimer)/TRIF {active} = complex of 2 TLR3, TRIF (TICAM1)
PMID: 14729660
Next: regulation of type I interferon production

(24) Complex assembly
Equation: TLR1/MD2 [integral to membrane] + TLR2/MD2 [integral to membrane] + BGN [extracellular matrix] => BGN/TLR2/TLR1/MD2 (dimer) {active} [integral to membrane]
Catalyst: CD14 [integral to membrane]
Where:
  TLR1/MD2 = complex of MD2 (LY96), TLR1
  TLR2/MD2 = complex of MD2 (LY96), TLR2
  BGN/TLR2/TLR1/MD2 (dimer) {active} = complex of BGN, 2 MD2 (LY96), TLR2, TLR1
PMID: 16025156
Next: step 25

(25) Complex assembly
Equation: MYD88/TIRAP [cytoplasm] + BGN/TLR2/TLR1/MD2 (dimer) {active} [integral to membrane] => BGN/TLR2/TLR1/MD2 (dimer)/MYD88/TIRAP {active} [integral to membrane]
Where:
  BGN/TLR2/TLR1/MD2 (dimer)/MYD88/TIRAP {active} = complex of BGN, TIRAP, 2 MD2 (LY96), MYD88, TLR2, TLR1
PMID: 16025156
Next: regulation of chemokine production, regulation of tumor necrosis factor production

(26) Complex assembly
Equation: SAA1 [extracellular region] + TLR2 [integral to membrane] + TLR1 [integral to membrane] => SAA1/TLR2/TLR1 {active} [integral to membrane]
Where:
  SAA1/TLR2/TLR1 {active} = complex of SAA1, TLR2, TLR1
PMID: 18952897, 18566366
Next: regulation of granulocyte colony-stimulating factor production, regulation of interleukin-10 production

(27) Complex assembly
Equation: SFTPA1 [extracellular region] + 2 TLR4 [integral to membrane] => SFTPA1/TLR4 (dimer) {active} [integral to membrane]
Catalyst: CD14 [integral to membrane]
Where:
  SFTPA1/TLR4 (dimer) {active} = complex of SFTPA1, 2 TLR4
PMID: 16834340, 12055204
Next: step 28

(28) Complex assembly
Inputs: SFTPA1/TLR4 (dimer) {active}
Compartment: integral to membrane
PMID: 12055204

(29) Complex assembly
Equation: 2 TLR4/MD2 => TLR4/MD2 (dimer) {active}
Compartment: integral to membrane
Activators (+): the process necrotic cell death
Where:
  TLR4/MD2 (dimer) {active} = complex of 2 MD2 (LY96), 2 TLR4
PMID: 19501120
Next: step 30

(30) Complex assembly
Inputs: TLR4/MD2 (dimer) {active}
Compartment: integral to membrane
PMID: 19501120

(31) Complex assembly
Equation: SFTPA1 [extracellular region] + TLR2 [integral to membrane] + TLR1 [integral to membrane] => SFTPA1/TLR2/TLR1 {active} [integral to membrane]
Where:
  SFTPA1/TLR2/TLR1 {active} = complex of SFTPA1, TLR2, TLR1
PMID: 11724772, 12817025
Next: cytokine production involved in inflammatory response

(32) Complex assembly
Equation: VCAN [extracellular matrix] + TLR6 [integral to membrane] + TLR2 [integral to membrane] => VCAN/TLR2/TLR1 {active} [integral to membrane]
Catalyst: CD14 [integral to membrane]
Where:
  VCAN/TLR2/TLR1 {active} = complex of TLR2, TLR1, VCAN
PMID: 19122641
Next: regulation of tumor necrosis factor production, regulation of interleukin-6 production

(33) Complex assembly
Equation: TLR2 [integral to membrane] + TLR1 [integral to membrane] + HSP60 (HSPD1) [extracellular region] => HSP60/TLR2/TLR1 [integral to membrane]
Where:
  HSP60/TLR2/TLR1 = complex of HSP60 (HSPD1), TLR2, TLR1
PMID: 12824285
Next: regulation of cell adhesion

Participating genes (25): BGN, CD14, CHUK, HMGB1, HSPD1, IKBKB, IKBKG, IRAK1, IRAK2, IRAK4, LY96, MYD88, P02735, RHOA, S100A8, S100A9, SFTPA1, TICAM1, TIRAP, TLR1, TLR2, TLR3, TLR4, TLR6, VCAN